Automatic matches of the figure's words to Homo sapiens gene names (unchecked): SRC, GRB2, KRAS, FOS, SHC2, AKT3, GSK3B, CISH, PRL, RELA, TH, PRLR, GCK, CCND2
Automatic matches of the figure's words to Mus musculus gene names (unchecked): Src, Grb2, Kras, Fos, Mapk10, te, Shc2, Akt3, Gsk3b, Cish, Prl, Rela, Wap, Th, Prlr, Gck, Ccnd2

Caption: Prolactin signaling pathway (KEGG ID: hsa04917). A pathway identified as one of the most significantly enriched by the detected differentially expressed miRNAs in females in comparison to males. Green frame denotes genes engaged in the pathway. Genes targeted by identified DE miRNAs are marked yellow (genes included in one pathway) and orange (genes included in more than one pathway). Black arrows denote a molecular interaction or relation, whereas dotted arrows stand for an indirect link or unknown reaction
Paper: MicroRNA profiling of the pig periaqueductal grey (PAG) region reveals candidates potentially related to sex-dependent differences. Klaudia Pawlina-Tyszko, et al. Biol Sex Differ. 2020;11:67. PMC7809845, F4
Pathway figure: Prolactin signaling pathway (KEGG ID: hsa04917)
